M_Isobutyryl_CoA (cpd16266) in ModelSEED biochemistry

formula C25H39N7O17P3S, charge -3, mass 834.0

BiGG ibcoa

Formed in:
- NAD + CoA + H+ + M_2_Keto_isovalerate <=> NADH + CO2 + M_Isobutyryl_CoA (rxn11389)
Consumed in:
- FAD + M_Isobutyryl_CoA <=> FADH2 + M_Methylacrylyl_CoA (rxn11390)